MhpR regulon
Roseiflexus castenholzii DSM 13941, RegPrecise 3

Biological process: Utilization of aromatic compounds
Regulator family: IclR
Regulator locus tag: Rcas_2412
Regulog: MhpR - Chloroflexia
Regulator type: Transcription factor
Regulation mode: repressor
Size: 11 genes in 1 operons
Method: comparative genomics reconstruction; positions are relative to the first gene's start codon

Regulated operons:
- hpaB-pheB-mhpR-mhpF-leuA-COG1853-pptA-mhpD-dmpC-mhpD2-Cagg_2040. Site: CGTTCGGCTATACCGAATA at -222 (score 5.8). Genes: hpaB (Rcas_2414): 4-hydroxyphenylacetate 3-monooxygenase (EC 1.14.13.3); pheB (Rcas_2413): Catechol 2,3-dioxygenase (EC 1.13.11.2); mhpR (Rcas_2412): Predicted transcriptional regulator of aromatic compound utilization pathway, IclR family; mhpF (Rcas_2411): Acetaldehyde dehydrogenase, acetylating, (EC 1.2.1.10) in gene cluster for degradation of phenols, cresols, catechol; leuA (Rcas_2410): 4-hydroxy-2-oxovalerate aldolase (EC 4.1.3.-); COG1853 (Rcas_2409): flavin reductase domain protein FMN-binding; pptA (Rcas_2408): 4-oxalocrotonate tautomerase (EC 5.3.2.-); mhpD (Rcas_2407): 2-keto-4-pentenoate hydratase (EC 4.2.1.-); dmpC (Rcas_2406): 2-hydroxymuconic semialdehyde dehydrogenase (EC 1.2.1.85); mhpD2 (Rcas_2405): 2-keto-4-pentenoate hydratase (EC 4.2.1.-); Cagg_2040 (Rcas_2404): hypothetical protein.
